MNXR134545: cis-3-Chloroacrylic acid chlorohydrolase

Reaction: 3-oxopropanoate = Cis-3-chloroacrylic-acid + H2O
Not balanced or not checked.
Compounds:
- 3-oxopropanoate (MNXM1368841; chebi:33190), C3H3O3, charge -1, SMILES O=CCC(=O)[O-]
- Cis-3-chloroacrylic-acid (MNXM46935; chebi:194631), C3H3ClO2, charge 0, SMILES O=C(O)/C=C\Cl
- H2O (WATER; mnx:WATER), H2O, charge 0, SMILES [H]O[H]
EC numbers: 3.8.1.-

The same reaction in each source database:
- ModelSEED rxn03673 (cis-3-Chloroacrylic acid chlorohydrolase): H2O + cis-3-Chloroacrylic acid = 3-Oxopropanoate
